Recon3D flux-consistent model: Transport, extracellular (part 10 of 20)
Organism: Homo sapiens
2652 reactions and 291 genes.

- 5,10-Methylenetetrahydrofolate [extracellular space] → 5,10-Methylenetetrahydrofolate [cytosol]. Transport by Folr into Extracellular Space (EC 3.6.3.44), encoded by FOLR1 or FOLR2 or FOLR3. PMID 21568705. added folate transporter
- 2 Bicarbonate [cytosol] + Chloride [extracellular space] → 2 Bicarbonate [extracellular space] + Chloride [cytosol]. HMR_6534, encoded by SLC26A8 or SLC26A7 or SLC26A2 or SLC26A9.
- 3 Sodium [extracellular space] + 2 Chloride [extracellular space] + Glycine Betaine [extracellular space] → 3 Sodium [cytosol] + Glycine Betaine [cytosol] + 2 Chloride [cytosol]. HMR 9603, encoded by SLC6A12.
- 2 Sodium [extracellular space] + Glycine Betaine [extracellular space] ⇌ 2 Sodium [cytosol] + Glycine Betaine [cytosol]. Betaine Transport (Sodium Symport) (2:1), encoded by SLC6A12. PMID 12719981.
- 2 Sodium [extracellular space] + 4-Aminobutanoate [extracellular space] + Chloride [extracellular space] → 2 Sodium [cytosol] + 4-Aminobutanoate [cytosol] + Chloride [cytosol]. HMR 9613, encoded by SLC6A13 or SLC6A11 or SLC6A1.
- Sodium [extracellular space] + Choline [extracellular space] + Chloride [extracellular space] → Sodium [cytosol] + Choline [cytosol] + Chloride [cytosol]. HMR 9620, encoded by SLC5A7.
- Sodium [extracellular space] + Choline [extracellular space] ⇌ Sodium [cytosol] + Choline [cytosol]. Choline, Sodium Symport, encoded by SLC5A7. PMID 11027560, 11068039, 12675135.
- Choline [extracellular space] ⇌ Choline [cytosol]. Choline Uniport, encoded by SLC22A2 or SLC22A5 or SLC22A2. PMID 12883891. SAB electrogenic, Na indepdendent & rev
- Sodium [extracellular space] + Butyrate [extracellular space] ⇌ Sodium [cytosol] + Butyrate [cytosol]. Butyrate Transport by Smct1, encoded by SLC5A8.
- H+ [extracellular space] + Butyrate [extracellular space] ⇌ H+ [cytosol] + Butyrate [cytosol]. Butyrate Transport via Proton Symport, Reversible, encoded by SLC16A1. PMID 10510291, 11827462, 12739169, 7835905, 8476015, 9508842, 9649795, 9824713.
- Butyrate [extracellular space] ⇌ Butyrate [cytosol]. HMR_0155, encoded by SLC27A6 or FABP3 or SLC27A1 or CD36 or SLC27A3 or FABP2 or FABP1 or FABP7 or FABP5 or SLC27A4 or FABP6 or FABP4 or FABP12 or FABP9.
- Prostaglandin H2 [extracellular space] ⇌ Prostaglandin H2 [cytosol]. Organic Anion Transporter 5 Utilized Transport, encoded by SLC22A10. PMID 11023036, 12739169, 12856180, 12883891, 1554704, 18021224, 4553030, 793184, 8725559, 8781017.
- Prostaglandin F2Alpha [extracellular space] ⇌ Prostaglandin F2Alpha [cytosol]. Prostaglandin Uniport, encoded by SLC22A2 or SLC22A2 or SLC22A1. PMID 12827517, 12883891, 9187257. electrogenic, Na indepdendent & rev NJ
- Bicarbonate [cytosol] + 1-(S-Glutathionyl)-2,4-Dinitrobenzene [cytosol] + Prostaglandin-E3 [extracellular space] → Bicarbonate [extracellular space] + 1-(S-Glutathionyl)-2,4-Dinitrobenzene [extracellular space] + Prostaglandin-E3 [cytosol]. Resistance-Nodulation-Cell Division (Rnd) Tcdb:2.A.60.1.5, encoded by SLCO1B1. PMID 11076396, 14579113.
- Bicarbonate [cytosol] + S-Glutathionyl-Ethacrynic-Acid [cytosol] + Prostaglandin-E3 [extracellular space] → Bicarbonate [extracellular space] + S-Glutathionyl-Ethacrynic-Acid [extracellular space] + Prostaglandin-E3 [cytosol]. Resistance-Nodulation-Cell Division (Rnd) Tcdb:2.A.60.1.5, encoded by SLCO1B1. PMID 11076396, 14579113.
- H2O [cytosol] + ATP [cytosol] + Prostaglandin E1 [cytosol] → H+ [cytosol] + ADP [cytosol] + Orthophosphate [cytosol] + Prostaglandin E1 [extracellular space]. Prostaglandine E1 Transport (ATP-Dependent) (EC 2.8.2.2), encoded by ABCC4. PMID 11447229, 12637526, 12835412.
- Bicarbonate [cytosol] + Prostaglandin E1 [extracellular space] + Glutathionyl-Leuc4 [cytosol] → Bicarbonate [extracellular space] + Prostaglandin E1 [cytosol] + Glutathionyl-Leuc4 [extracellular space]. Resistance-Nodulation-Cell Division (Rnd) Tcdb:2.A.60.1.5, encoded by SLCO1B1. PMID 11076396, 14579113.
- Prostaglandin E1 [extracellular space] ⇌ Prostaglandin E1 [cytosol]. Organic Anion Transporter 5 Utilized Transport, encoded by SLC22A10. PMID 11023036, 12739169, 12856180, 12883891, 1554704, 18021224, 4553030, 793184, 8725559, 8781017.
- Bicarbonate [cytosol] + Prostaglandin E1 [extracellular space] + 1-(S-Glutathionyl)-2,4-Dinitrobenzene [cytosol] → Bicarbonate [extracellular space] + Prostaglandin E1 [cytosol] + 1-(S-Glutathionyl)-2,4-Dinitrobenzene [extracellular space]. Resistance-Nodulation-Cell Division (Rnd) Tcdb:2.A.60.1.5, encoded by SLCO1B1. PMID 11076396, 14579113.
- Bicarbonate [cytosol] + Prostaglandin E1 [extracellular space] + S-Glutathionyl-Ethacrynic-Acid [cytosol] → Bicarbonate [extracellular space] + Prostaglandin E1 [cytosol] + S-Glutathionyl-Ethacrynic-Acid [extracellular space]. Resistance-Nodulation-Cell Division (Rnd) Tcdb:2.A.60.1.5, encoded by SLCO1B1. PMID 11076396, 14579113.
- Bicarbonate [cytosol] + 1-(S-Glutathionyl)-2,4-Dinitrobenzene [cytosol] + Prostaglandin-A2 [extracellular space] → Bicarbonate [extracellular space] + 1-(S-Glutathionyl)-2,4-Dinitrobenzene [extracellular space] + Prostaglandin-A2 [cytosol]. Resistance-Nodulation-Cell Division (Rnd) Tcdb:2.A.60.1.5, encoded by SLCO1B1. PMID 11076396, 14579113.
- Bicarbonate [cytosol] + S-Glutathionyl-Ethacrynic-Acid [cytosol] + Prostaglandin-A2 [extracellular space] → Bicarbonate [extracellular space] + S-Glutathionyl-Ethacrynic-Acid [extracellular space] + Prostaglandin-A2 [cytosol]. Resistance-Nodulation-Cell Division (Rnd) Tcdb:2.A.60.1.5, encoded by SLCO1B1. PMID 11076396, 14579113.
- ATP [cytosol] + CoA [cytosol] + Arachidonate [extracellular space] → AMP [cytosol] + Diphosphate [cytosol] + Arachidonoyl Coenzyme A [cytosol]. Arachidonate (N-C18:1) Transport by FATP, encoded by SLC27A1 or SLC27A4.
- Bicarbonate [cytosol] + Leukotriene D4 [extracellular space] + S-Glutathionyl-Ethacrynic-Acid [cytosol] → Bicarbonate [extracellular space] + Leukotriene D4 [cytosol] + S-Glutathionyl-Ethacrynic-Acid [extracellular space]. Resistance-Nodulation-Cell Division (Rnd) Tcdb:2.A.60.1.5, encoded by SLCO1B1. PMID 11076396, 14579113.
- Leukotriene D4 [extracellular space] ⇌ Leukotriene D4 [cytosol]. Transport of Leukotriene D4, no gene assigned. PMID 10358072, 12507753, 9334206.
- Bicarbonate [cytosol] + S-Glutathionyl-Ethacrynic-Acid [cytosol] + W-Hydroxyl Arachidonic Acid [extracellular space] → Bicarbonate [extracellular space] + S-Glutathionyl-Ethacrynic-Acid [extracellular space] + W-Hydroxyl Arachidonic Acid [cytosol]. Resistance-Nodulation-Cell Division (Rnd) Tcdb:2.A.60.1.5, encoded by SLCO1B1. PMID 11076396, 14579113.
- W-Hydroxyl Arachidonic Acid [extracellular space] ⇌ W-Hydroxyl Arachidonic Acid [cytosol]. Organic Anion Transporter 5 Utilized Transport, encoded by SLC22A10. PMID 11023036, 12739169, 12856180, 12883891, 1554704, 18021224, 4553030, 793184, 8725559, 8781017.
- H2O [cytosol] + ATP [cytosol] + W-Hydroxyl Arachidonic Acid [cytosol] → H+ [cytosol] + ADP [cytosol] + Orthophosphate [cytosol] + W-Hydroxyl Arachidonic Acid [extracellular space]. Transport of W-Hydroxyl Arachidonic Acid, Active Transport, no gene assigned. PMID 24653705, 9831619, 5555776, 23104810. energy required for efflux of long chain fatty acids. We surmised that E. coli already possesses the ability to secrete FFA via native drug efflux pumps or other transport machinery and sought to identify the genes responsible in this study such that they could be overexpressed to allow improved production of FFA.
- Bicarbonate [cytosol] + Glutathionyl-Leuc4 [cytosol] + W-Hydroxyl Arachidonic Acid [extracellular space] → Bicarbonate [extracellular space] + Glutathionyl-Leuc4 [extracellular space] + W-Hydroxyl Arachidonic Acid [cytosol]. Resistance-Nodulation-Cell Division (Rnd) Tcdb:2.A.60.1.5, encoded by SLCO1B1. PMID 11076396, 14579113.
- Bicarbonate [cytosol] + 1-(S-Glutathionyl)-2,4-Dinitrobenzene [cytosol] + W-Hydroxyl Arachidonic Acid [extracellular space] → Bicarbonate [extracellular space] + 1-(S-Glutathionyl)-2,4-Dinitrobenzene [extracellular space] + W-Hydroxyl Arachidonic Acid [cytosol]. Resistance-Nodulation-Cell Division (Rnd) Tcdb:2.A.60.1.5, encoded by SLCO1B1. PMID 11076396, 14579113.
- Bicarbonate [cytosol] + S-Glutathionyl-Ethacrynic-Acid [cytosol] + 9S,11,15S-Trihydroxy-Thromboxa-5Z,13E-Dien-1-Oic Acid [extracellular space] → Bicarbonate [extracellular space] + S-Glutathionyl-Ethacrynic-Acid [extracellular space] + 9S,11,15S-Trihydroxy-Thromboxa-5Z,13E-Dien-1-Oic Acid [cytosol]. Resistance-Nodulation-Cell Division (Rnd) Tcdb:2.A.60.1.5, encoded by SLCO1B1. PMID 11076396, 14579113.
- Bicarbonate [cytosol] + Leukotriene A4 [extracellular space] + S-Glutathionyl-Ethacrynic-Acid [cytosol] → Bicarbonate [extracellular space] + Leukotriene A4 [cytosol] + S-Glutathionyl-Ethacrynic-Acid [extracellular space]. Resistance-Nodulation-Cell Division (Rnd) Tcdb:2.A.60.1.5, encoded by SLCO1B1. PMID 11076396, 14579113.
- Leukotriene A4 [extracellular space] ⇌ Leukotriene A4 [cytosol]. Transport of Leukotriene A4, encoded by SLC22A10. PMID 15987839, 9927705.
- Bicarbonate [cytosol] + Leukotriene B4 [extracellular space] + S-Glutathionyl-Ethacrynic-Acid [cytosol] → Bicarbonate [extracellular space] + Leukotriene B4 [cytosol] + S-Glutathionyl-Ethacrynic-Acid [extracellular space]. Resistance-Nodulation-Cell Division (Rnd) Tcdb:2.A.60.1.5, encoded by SLCO1B1. PMID 11076396, 14579113.
- Leukotriene B4 [extracellular space] ⇌ Leukotriene B4 [cytosol]. Transport of Leukotriene B4, encoded by SLC22A10.
- Bicarbonate [cytosol] + Leukotriene E4 [extracellular space] + S-Glutathionyl-Ethacrynic-Acid [cytosol] → Bicarbonate [extracellular space] + Leukotriene E4 [cytosol] + S-Glutathionyl-Ethacrynic-Acid [extracellular space]. Resistance-Nodulation-Cell Division (Rnd) Tcdb:2.A.60.1.5, encoded by SLCO1B1. PMID 11076396, 14579113.
- Leukotriene E4 [extracellular space] ⇌ Leukotriene E4 [cytosol]. Transport of Leukotriene E4, encoded by SLC22A10.
- Bicarbonate [cytosol] + Leukotriene F4 [extracellular space] + S-Glutathionyl-Ethacrynic-Acid [cytosol] → Bicarbonate [extracellular space] + Leukotriene F4 [cytosol] + S-Glutathionyl-Ethacrynic-Acid [extracellular space]. Resistance-Nodulation-Cell Division (Rnd) Tcdb:2.A.60.1.5, encoded by SLCO1B1. PMID 11076396, 14579113.
- Leukotriene F4 [extracellular space] ⇌ Leukotriene F4 [cytosol]. Transport of Leukotriene F4, encoded by SLC22A10.
- Bicarbonate [cytosol] + Mono(Glucosyluronic Acid)Bilirubin [extracellular space] + S-Glutathionyl-Ethacrynic-Acid [cytosol] → Bicarbonate [extracellular space] + Mono(Glucosyluronic Acid)Bilirubin [cytosol] + S-Glutathionyl-Ethacrynic-Acid [extracellular space]. Resistance-Nodulation-Cell Division (Rnd) Tcdb:2.A.60.1.5, encoded by SLCO1B1. PMID 11076396, 14579113.
- Bicarbonate [cytosol] + S-Glutathionyl-Ethacrynic-Acid [cytosol] + Prostaglandin-A1 [extracellular space] → Bicarbonate [extracellular space] + S-Glutathionyl-Ethacrynic-Acid [extracellular space] + Prostaglandin-A1 [cytosol]. Resistance-Nodulation-Cell Division (Rnd) Tcdb:2.A.60.1.5, encoded by SLCO1B1. PMID 11076396, 14579113.
- Bicarbonate [cytosol] + S-Glutathionyl-Ethacrynic-Acid [cytosol] + Prostaglandin-B1 [extracellular space] → Bicarbonate [extracellular space] + S-Glutathionyl-Ethacrynic-Acid [extracellular space] + Prostaglandin-B1 [cytosol]. Resistance-Nodulation-Cell Division (Rnd) Tcdb:2.A.60.1.5, encoded by SLCO1B1. PMID 11076396, 14579113.
- Bicarbonate [cytosol] + S-Glutathionyl-Ethacrynic-Acid [cytosol] + Prostaglandin-B2 [extracellular space] → Bicarbonate [extracellular space] + S-Glutathionyl-Ethacrynic-Acid [extracellular space] + Prostaglandin-B2 [cytosol]. Resistance-Nodulation-Cell Division (Rnd) Tcdb:2.A.60.1.5, encoded by SLCO1B1. PMID 11076396, 14579113.
- Bicarbonate [cytosol] + S-Glutathionyl-Ethacrynic-Acid [cytosol] + Prostaglandin-C1 [extracellular space] → Bicarbonate [extracellular space] + S-Glutathionyl-Ethacrynic-Acid [extracellular space] + Prostaglandin-C1 [cytosol]. Resistance-Nodulation-Cell Division (Rnd) Tcdb:2.A.60.1.5, encoded by SLCO1B1. PMID 11076396, 14579113.
- Bicarbonate [cytosol] + S-Glutathionyl-Ethacrynic-Acid [cytosol] + Prostaglandin-C2 [extracellular space] → Bicarbonate [extracellular space] + S-Glutathionyl-Ethacrynic-Acid [extracellular space] + Prostaglandin-C2 [cytosol]. Resistance-Nodulation-Cell Division (Rnd) Tcdb:2.A.60.1.5, encoded by SLCO1B1. PMID 11076396, 14579113.
- Bicarbonate [cytosol] + S-Glutathionyl-Ethacrynic-Acid [cytosol] + Prostaglandin-D1 [extracellular space] → Bicarbonate [extracellular space] + S-Glutathionyl-Ethacrynic-Acid [extracellular space] + Prostaglandin-D1 [cytosol]. Resistance-Nodulation-Cell Division (Rnd) Tcdb:2.A.60.1.5, encoded by SLCO1B1. PMID 11076396, 14579113.
- Bicarbonate [cytosol] + Prostaglandin D2 [extracellular space] + S-Glutathionyl-Ethacrynic-Acid [cytosol] → Bicarbonate [extracellular space] + Prostaglandin D2 [cytosol] + S-Glutathionyl-Ethacrynic-Acid [extracellular space]. Resistance-Nodulation-Cell Division (Rnd) Tcdb:2.A.60.1.5, encoded by SLCO1B1. PMID 11076396, 14579113.
- Prostaglandin D2 [extracellular space] ⇌ Prostaglandin D2 [cytosol]. Organic Anion Transporter 5 Utilized Transport, encoded by SLC22A10. PMID 11023036, 12739169, 12856180, 12883891, 1554704, 18021224, 4553030, 793184, 8725559, 8781017.
- Bicarbonate [cytosol] + S-Glutathionyl-Ethacrynic-Acid [cytosol] + Prostaglandin-D3 [extracellular space] → Bicarbonate [extracellular space] + S-Glutathionyl-Ethacrynic-Acid [extracellular space] + Prostaglandin-D3 [cytosol]. Resistance-Nodulation-Cell Division (Rnd) Tcdb:2.A.60.1.5, encoded by SLCO1B1. PMID 11076396, 14579113.
- Bicarbonate [cytosol] + S-Glutathionyl-Ethacrynic-Acid [cytosol] + Prostaglandin-F1Alpha [extracellular space] → Bicarbonate [extracellular space] + S-Glutathionyl-Ethacrynic-Acid [extracellular space] + Prostaglandin-F1Alpha [cytosol]. Resistance-Nodulation-Cell Division (Rnd) Tcdb:2.A.60.1.5, encoded by SLCO1B1. PMID 11076396, 14579113.
- Bicarbonate [cytosol] + Prostaglandin F2Alpha [extracellular space] + S-Glutathionyl-Ethacrynic-Acid [cytosol] → Bicarbonate [extracellular space] + Prostaglandin F2Alpha [cytosol] + S-Glutathionyl-Ethacrynic-Acid [extracellular space]. Resistance-Nodulation-Cell Division (Rnd) Tcdb:2.A.60.1.5, encoded by SLCO1B1. PMID 11076396, 14579113.
- Bicarbonate [cytosol] + S-Glutathionyl-Ethacrynic-Acid [cytosol] + Prostaglandin-F2Beta [extracellular space] → Bicarbonate [extracellular space] + S-Glutathionyl-Ethacrynic-Acid [extracellular space] + Prostaglandin-F2Beta [cytosol]. Resistance-Nodulation-Cell Division (Rnd) Tcdb:2.A.60.1.5, encoded by SLCO1B1. PMID 11076396, 14579113.
- Bicarbonate [cytosol] + S-Glutathionyl-Ethacrynic-Acid [cytosol] + Prostaglandin-G2 [extracellular space] → Bicarbonate [extracellular space] + S-Glutathionyl-Ethacrynic-Acid [extracellular space] + Prostaglandin-G2 [cytosol]. Resistance-Nodulation-Cell Division (Rnd) Tcdb:2.A.60.1.5, encoded by SLCO1B1. PMID 11076396, 14579113.
- Bicarbonate [cytosol] + Prostaglandin H2 [extracellular space] + S-Glutathionyl-Ethacrynic-Acid [cytosol] → Bicarbonate [extracellular space] + Prostaglandin H2 [cytosol] + S-Glutathionyl-Ethacrynic-Acid [extracellular space]. Resistance-Nodulation-Cell Division (Rnd) Tcdb:2.A.60.1.5, encoded by SLCO1B1. PMID 11076396, 14579113.
- Bicarbonate [cytosol] + Prostaglandin I2 [extracellular space] + S-Glutathionyl-Ethacrynic-Acid [cytosol] → Bicarbonate [extracellular space] + Prostaglandin I2 [cytosol] + S-Glutathionyl-Ethacrynic-Acid [extracellular space]. Resistance-Nodulation-Cell Division (Rnd) Tcdb:2.A.60.1.5, encoded by SLCO1B1. PMID 11076396, 14579113.
- H2O [cytosol] + ATP [cytosol] + Estrone 3-Sulfate [extracellular space] → H+ [cytosol] + ADP [cytosol] + Orthophosphate [cytosol] + Estrone 3-Sulfate [cytosol]. Estrone-Sulphate Transport by ABCa8, encoded by ABCA8.
- Bicarbonate [cytosol] + Leukotriene D4 [extracellular space] + Glutathionyl-Leuc4 [cytosol] → Bicarbonate [extracellular space] + Leukotriene D4 [cytosol] + Glutathionyl-Leuc4 [extracellular space]. Resistance-Nodulation-Cell Division (Rnd) Tcdb:2.A.60.1.5, encoded by SLCO1B1. PMID 11076396, 14579113.
- Bicarbonate [cytosol] + Glutathionyl-Leuc4 [cytosol] + 9S,11,15S-Trihydroxy-Thromboxa-5Z,13E-Dien-1-Oic Acid [extracellular space] → Bicarbonate [extracellular space] + Glutathionyl-Leuc4 [extracellular space] + 9S,11,15S-Trihydroxy-Thromboxa-5Z,13E-Dien-1-Oic Acid [cytosol]. Resistance-Nodulation-Cell Division (Rnd) Tcdb:2.A.60.1.5, encoded by SLCO1B1. PMID 11076396, 14579113.
- Bicarbonate [cytosol] + Leukotriene A4 [extracellular space] + Glutathionyl-Leuc4 [cytosol] → Bicarbonate [extracellular space] + Leukotriene A4 [cytosol] + Glutathionyl-Leuc4 [extracellular space]. Resistance-Nodulation-Cell Division (Rnd) Tcdb:2.A.60.1.5, encoded by SLCO1B1. PMID 11076396, 14579113.
- Bicarbonate [cytosol] + Leukotriene B4 [extracellular space] + Glutathionyl-Leuc4 [cytosol] → Bicarbonate [extracellular space] + Leukotriene B4 [cytosol] + Glutathionyl-Leuc4 [extracellular space]. Resistance-Nodulation-Cell Division (Rnd) Tcdb:2.A.60.1.5, encoded by SLCO1B1. PMID 11076396, 14579113.
- Bicarbonate [cytosol] + Leukotriene E4 [extracellular space] + Glutathionyl-Leuc4 [cytosol] → Bicarbonate [extracellular space] + Leukotriene E4 [cytosol] + Glutathionyl-Leuc4 [extracellular space]. Resistance-Nodulation-Cell Division (Rnd) Tcdb:2.A.60.1.5, encoded by SLCO1B1. PMID 11076396, 14579113.
- Bicarbonate [cytosol] + Leukotriene F4 [extracellular space] + Glutathionyl-Leuc4 [cytosol] → Bicarbonate [extracellular space] + Leukotriene F4 [cytosol] + Glutathionyl-Leuc4 [extracellular space]. Resistance-Nodulation-Cell Division (Rnd) Tcdb:2.A.60.1.5, encoded by SLCO1B1. PMID 11076396, 14579113.
- Bicarbonate [cytosol] + Mono(Glucosyluronic Acid)Bilirubin [extracellular space] + Glutathionyl-Leuc4 [cytosol] → Bicarbonate [extracellular space] + Mono(Glucosyluronic Acid)Bilirubin [cytosol] + Glutathionyl-Leuc4 [extracellular space]. Resistance-Nodulation-Cell Division (Rnd) Tcdb:2.A.60.1.5, encoded by SLCO1B1. PMID 11076396, 14579113.
- Bicarbonate [cytosol] + Glutathionyl-Leuc4 [cytosol] + Prostaglandin-A1 [extracellular space] → Bicarbonate [extracellular space] + Glutathionyl-Leuc4 [extracellular space] + Prostaglandin-A1 [cytosol]. Resistance-Nodulation-Cell Division (Rnd) Tcdb:2.A.60.1.5, encoded by SLCO1B1. PMID 11076396, 14579113.
- Bicarbonate [cytosol] + Glutathionyl-Leuc4 [cytosol] + Prostaglandin-B1 [extracellular space] → Bicarbonate [extracellular space] + Glutathionyl-Leuc4 [extracellular space] + Prostaglandin-B1 [cytosol]. Resistance-Nodulation-Cell Division (Rnd) Tcdb:2.A.60.1.5, encoded by SLCO1B1. PMID 11076396, 14579113.
- Bicarbonate [cytosol] + Glutathionyl-Leuc4 [cytosol] + Prostaglandin-B2 [extracellular space] → Bicarbonate [extracellular space] + Glutathionyl-Leuc4 [extracellular space] + Prostaglandin-B2 [cytosol]. Resistance-Nodulation-Cell Division (Rnd) Tcdb:2.A.60.1.5, encoded by SLCO1B1. PMID 11076396, 14579113.
- Bicarbonate [cytosol] + Glutathionyl-Leuc4 [cytosol] + Prostaglandin-C1 [extracellular space] → Bicarbonate [extracellular space] + Glutathionyl-Leuc4 [extracellular space] + Prostaglandin-C1 [cytosol]. Resistance-Nodulation-Cell Division (Rnd) Tcdb:2.A.60.1.5, encoded by SLCO1B1. PMID 11076396, 14579113.
- Bicarbonate [cytosol] + Glutathionyl-Leuc4 [cytosol] + Prostaglandin-C2 [extracellular space] → Bicarbonate [extracellular space] + Glutathionyl-Leuc4 [extracellular space] + Prostaglandin-C2 [cytosol]. Resistance-Nodulation-Cell Division (Rnd) Tcdb:2.A.60.1.5, encoded by SLCO1B1. PMID 11076396, 14579113.
- Bicarbonate [cytosol] + Glutathionyl-Leuc4 [cytosol] + Prostaglandin-D1 [extracellular space] → Bicarbonate [extracellular space] + Glutathionyl-Leuc4 [extracellular space] + Prostaglandin-D1 [cytosol]. Resistance-Nodulation-Cell Division (Rnd) Tcdb:2.A.60.1.5, encoded by SLCO1B1. PMID 11076396, 14579113.
- Bicarbonate [cytosol] + Prostaglandin D2 [extracellular space] + Glutathionyl-Leuc4 [cytosol] → Bicarbonate [extracellular space] + Prostaglandin D2 [cytosol] + Glutathionyl-Leuc4 [extracellular space]. Resistance-Nodulation-Cell Division (Rnd) Tcdb:2.A.60.1.5, encoded by SLCO1B1. PMID 11076396, 14579113.
- Bicarbonate [cytosol] + Glutathionyl-Leuc4 [cytosol] + Prostaglandin-D3 [extracellular space] → Bicarbonate [extracellular space] + Glutathionyl-Leuc4 [extracellular space] + Prostaglandin-D3 [cytosol]. Resistance-Nodulation-Cell Division (Rnd) Tcdb:2.A.60.1.5, encoded by SLCO1B1. PMID 11076396, 14579113.
- Bicarbonate [cytosol] + Glutathionyl-Leuc4 [cytosol] + Prostaglandin-F1Alpha [extracellular space] → Bicarbonate [extracellular space] + Glutathionyl-Leuc4 [extracellular space] + Prostaglandin-F1Alpha [cytosol]. Resistance-Nodulation-Cell Division (Rnd) Tcdb:2.A.60.1.5, encoded by SLCO1B1. PMID 11076396, 14579113.
- Bicarbonate [cytosol] + Prostaglandin F2Alpha [extracellular space] + Glutathionyl-Leuc4 [cytosol] → Bicarbonate [extracellular space] + Prostaglandin F2Alpha [cytosol] + Glutathionyl-Leuc4 [extracellular space]. Resistance-Nodulation-Cell Division (Rnd) Tcdb:2.A.60.1.5, encoded by SLCO1B1. PMID 11076396, 14579113.
- Bicarbonate [cytosol] + Glutathionyl-Leuc4 [cytosol] + Prostaglandin-F2Beta [extracellular space] → Bicarbonate [extracellular space] + Glutathionyl-Leuc4 [extracellular space] + Prostaglandin-F2Beta [cytosol]. Resistance-Nodulation-Cell Division (Rnd) Tcdb:2.A.60.1.5, encoded by SLCO1B1. PMID 11076396, 14579113.
- Bicarbonate [cytosol] + Glutathionyl-Leuc4 [cytosol] + Prostaglandin-G2 [extracellular space] → Bicarbonate [extracellular space] + Glutathionyl-Leuc4 [extracellular space] + Prostaglandin-G2 [cytosol]. Resistance-Nodulation-Cell Division (Rnd) Tcdb:2.A.60.1.5, encoded by SLCO1B1. PMID 11076396, 14579113.
- Bicarbonate [cytosol] + Prostaglandin H2 [extracellular space] + Glutathionyl-Leuc4 [cytosol] → Bicarbonate [extracellular space] + Prostaglandin H2 [cytosol] + Glutathionyl-Leuc4 [extracellular space]. Resistance-Nodulation-Cell Division (Rnd) Tcdb:2.A.60.1.5, encoded by SLCO1B1. PMID 11076396, 14579113.
- Bicarbonate [cytosol] + Prostaglandin I2 [extracellular space] + Glutathionyl-Leuc4 [cytosol] → Bicarbonate [extracellular space] + Prostaglandin I2 [cytosol] + Glutathionyl-Leuc4 [extracellular space]. Resistance-Nodulation-Cell Division (Rnd) Tcdb:2.A.60.1.5, encoded by SLCO1B1. PMID 11076396, 14579113.
- Bicarbonate [cytosol] + Leukotriene D4 [extracellular space] + 1-(S-Glutathionyl)-2,4-Dinitrobenzene [cytosol] → Bicarbonate [extracellular space] + Leukotriene D4 [cytosol] + 1-(S-Glutathionyl)-2,4-Dinitrobenzene [extracellular space]. Resistance-Nodulation-Cell Division (Rnd) Tcdb:2.A.60.1.5, encoded by SLCO1B1. PMID 11076396, 14579113.
- Bicarbonate [cytosol] + 1-(S-Glutathionyl)-2,4-Dinitrobenzene [cytosol] + 9S,11,15S-Trihydroxy-Thromboxa-5Z,13E-Dien-1-Oic Acid [extracellular space] → Bicarbonate [extracellular space] + 1-(S-Glutathionyl)-2,4-Dinitrobenzene [extracellular space] + 9S,11,15S-Trihydroxy-Thromboxa-5Z,13E-Dien-1-Oic Acid [cytosol]. Resistance-Nodulation-Cell Division (Rnd) Tcdb:2.A.60.1.5, encoded by SLCO1B1. PMID 11076396, 14579113.
- Bicarbonate [cytosol] + Leukotriene A4 [extracellular space] + 1-(S-Glutathionyl)-2,4-Dinitrobenzene [cytosol] → Bicarbonate [extracellular space] + Leukotriene A4 [cytosol] + 1-(S-Glutathionyl)-2,4-Dinitrobenzene [extracellular space]. Resistance-Nodulation-Cell Division (Rnd) Tcdb:2.A.60.1.5, encoded by SLCO1B1. PMID 11076396, 14579113.
- Bicarbonate [cytosol] + Leukotriene B4 [extracellular space] + 1-(S-Glutathionyl)-2,4-Dinitrobenzene [cytosol] → Bicarbonate [extracellular space] + Leukotriene B4 [cytosol] + 1-(S-Glutathionyl)-2,4-Dinitrobenzene [extracellular space]. Resistance-Nodulation-Cell Division (Rnd) Tcdb:2.A.60.1.5, encoded by SLCO1B1. PMID 11076396, 14579113.
- Bicarbonate [cytosol] + Leukotriene E4 [extracellular space] + 1-(S-Glutathionyl)-2,4-Dinitrobenzene [cytosol] → Bicarbonate [extracellular space] + Leukotriene E4 [cytosol] + 1-(S-Glutathionyl)-2,4-Dinitrobenzene [extracellular space]. Resistance-Nodulation-Cell Division (Rnd) Tcdb:2.A.60.1.5, encoded by SLCO1B1. PMID 11076396, 14579113.
- Bicarbonate [cytosol] + Leukotriene F4 [extracellular space] + 1-(S-Glutathionyl)-2,4-Dinitrobenzene [cytosol] → Bicarbonate [extracellular space] + Leukotriene F4 [cytosol] + 1-(S-Glutathionyl)-2,4-Dinitrobenzene [extracellular space]. Resistance-Nodulation-Cell Division (Rnd) Tcdb:2.A.60.1.5, encoded by SLCO1B1. PMID 11076396, 14579113.
- Bicarbonate [cytosol] + Mono(Glucosyluronic Acid)Bilirubin [extracellular space] + 1-(S-Glutathionyl)-2,4-Dinitrobenzene [cytosol] → Bicarbonate [extracellular space] + Mono(Glucosyluronic Acid)Bilirubin [cytosol] + 1-(S-Glutathionyl)-2,4-Dinitrobenzene [extracellular space]. Resistance-Nodulation-Cell Division (Rnd) Tcdb:2.A.60.1.5, encoded by SLCO1B1. PMID 11076396, 14579113.
- Bicarbonate [cytosol] + 1-(S-Glutathionyl)-2,4-Dinitrobenzene [cytosol] + Prostaglandin-A1 [extracellular space] → Bicarbonate [extracellular space] + 1-(S-Glutathionyl)-2,4-Dinitrobenzene [extracellular space] + Prostaglandin-A1 [cytosol]. Resistance-Nodulation-Cell Division (Rnd) Tcdb:2.A.60.1.5, encoded by SLCO1B1. PMID 11076396, 14579113.
- Bicarbonate [cytosol] + 1-(S-Glutathionyl)-2,4-Dinitrobenzene [cytosol] + Prostaglandin-B1 [extracellular space] → Bicarbonate [extracellular space] + 1-(S-Glutathionyl)-2,4-Dinitrobenzene [extracellular space] + Prostaglandin-B1 [cytosol]. Resistance-Nodulation-Cell Division (Rnd) Tcdb:2.A.60.1.5, encoded by SLCO1B1. PMID 11076396, 14579113.
- Bicarbonate [cytosol] + 1-(S-Glutathionyl)-2,4-Dinitrobenzene [cytosol] + Prostaglandin-B2 [extracellular space] → Bicarbonate [extracellular space] + 1-(S-Glutathionyl)-2,4-Dinitrobenzene [extracellular space] + Prostaglandin-B2 [cytosol]. Resistance-Nodulation-Cell Division (Rnd) Tcdb:2.A.60.1.5, encoded by SLCO1B1. PMID 11076396, 14579113.
- Bicarbonate [cytosol] + 1-(S-Glutathionyl)-2,4-Dinitrobenzene [cytosol] + Prostaglandin-C1 [extracellular space] → Bicarbonate [extracellular space] + 1-(S-Glutathionyl)-2,4-Dinitrobenzene [extracellular space] + Prostaglandin-C1 [cytosol]. Resistance-Nodulation-Cell Division (Rnd) Tcdb:2.A.60.1.5, encoded by SLCO1B1. PMID 11076396, 14579113.
- Bicarbonate [cytosol] + 1-(S-Glutathionyl)-2,4-Dinitrobenzene [cytosol] + Prostaglandin-C2 [extracellular space] → Bicarbonate [extracellular space] + 1-(S-Glutathionyl)-2,4-Dinitrobenzene [extracellular space] + Prostaglandin-C2 [cytosol]. Resistance-Nodulation-Cell Division (Rnd) Tcdb:2.A.60.1.5, encoded by SLCO1B1. PMID 11076396, 14579113.
- Bicarbonate [cytosol] + 1-(S-Glutathionyl)-2,4-Dinitrobenzene [cytosol] + Prostaglandin-D1 [extracellular space] → Bicarbonate [extracellular space] + 1-(S-Glutathionyl)-2,4-Dinitrobenzene [extracellular space] + Prostaglandin-D1 [cytosol]. Resistance-Nodulation-Cell Division (Rnd) Tcdb:2.A.60.1.5, encoded by SLCO1B1. PMID 11076396, 14579113.
- Bicarbonate [cytosol] + Prostaglandin D2 [extracellular space] + 1-(S-Glutathionyl)-2,4-Dinitrobenzene [cytosol] → Bicarbonate [extracellular space] + Prostaglandin D2 [cytosol] + 1-(S-Glutathionyl)-2,4-Dinitrobenzene [extracellular space]. Resistance-Nodulation-Cell Division (Rnd) Tcdb:2.A.60.1.5, encoded by SLCO1B1. PMID 11076396, 14579113.
- Bicarbonate [cytosol] + 1-(S-Glutathionyl)-2,4-Dinitrobenzene [cytosol] + Prostaglandin-D3 [extracellular space] → Bicarbonate [extracellular space] + 1-(S-Glutathionyl)-2,4-Dinitrobenzene [extracellular space] + Prostaglandin-D3 [cytosol]. Resistance-Nodulation-Cell Division (Rnd) Tcdb:2.A.60.1.5, encoded by SLCO1B1. PMID 11076396, 14579113.
- Bicarbonate [cytosol] + 1-(S-Glutathionyl)-2,4-Dinitrobenzene [cytosol] + Prostaglandin-F1Alpha [extracellular space] → Bicarbonate [extracellular space] + 1-(S-Glutathionyl)-2,4-Dinitrobenzene [extracellular space] + Prostaglandin-F1Alpha [cytosol]. Resistance-Nodulation-Cell Division (Rnd) Tcdb:2.A.60.1.5, encoded by SLCO1B1. PMID 11076396, 14579113.
- Bicarbonate [cytosol] + Prostaglandin F2Alpha [extracellular space] + 1-(S-Glutathionyl)-2,4-Dinitrobenzene [cytosol] → Bicarbonate [extracellular space] + Prostaglandin F2Alpha [cytosol] + 1-(S-Glutathionyl)-2,4-Dinitrobenzene [extracellular space]. Resistance-Nodulation-Cell Division (Rnd) Tcdb:2.A.60.1.5, encoded by SLCO1B1. PMID 11076396, 14579113.
- Bicarbonate [cytosol] + 1-(S-Glutathionyl)-2,4-Dinitrobenzene [cytosol] + Prostaglandin-F2Beta [extracellular space] → Bicarbonate [extracellular space] + 1-(S-Glutathionyl)-2,4-Dinitrobenzene [extracellular space] + Prostaglandin-F2Beta [cytosol]. Resistance-Nodulation-Cell Division (Rnd) Tcdb:2.A.60.1.5, encoded by SLCO1B1. PMID 11076396, 14579113.
- Bicarbonate [cytosol] + 1-(S-Glutathionyl)-2,4-Dinitrobenzene [cytosol] + Prostaglandin-G2 [extracellular space] → Bicarbonate [extracellular space] + 1-(S-Glutathionyl)-2,4-Dinitrobenzene [extracellular space] + Prostaglandin-G2 [cytosol]. Resistance-Nodulation-Cell Division (Rnd) Tcdb:2.A.60.1.5, encoded by SLCO1B1. PMID 11076396, 14579113.
- Bicarbonate [cytosol] + Prostaglandin H2 [extracellular space] + 1-(S-Glutathionyl)-2,4-Dinitrobenzene [cytosol] → Bicarbonate [extracellular space] + Prostaglandin H2 [cytosol] + 1-(S-Glutathionyl)-2,4-Dinitrobenzene [extracellular space]. Resistance-Nodulation-Cell Division (Rnd) Tcdb:2.A.60.1.5, encoded by SLCO1B1. PMID 11076396, 14579113.
- Bicarbonate [cytosol] + Prostaglandin I2 [extracellular space] + 1-(S-Glutathionyl)-2,4-Dinitrobenzene [cytosol] → Bicarbonate [extracellular space] + Prostaglandin I2 [cytosol] + 1-(S-Glutathionyl)-2,4-Dinitrobenzene [extracellular space]. Resistance-Nodulation-Cell Division (Rnd) Tcdb:2.A.60.1.5, encoded by SLCO1B1. PMID 11076396, 14579113.
- Iodide [extracellular space] ⇌ Iodide [cytosol]. Transport of Iodide via Uniport, encoded by SLC5A8. PMID 1217270.
- 2 Sodium [extracellular space] + Iodide [extracellular space] ⇌ 2 Sodium [cytosol] + Iodide [cytosol]. Na+ / Iodide Symport, encoded by SLC5A5. PMID 10893432, 11034615, 12679487, 12748858, 15546855, 8559252, 8806637, 9341168.
- Sodium [extracellular space] + Iodide [extracellular space] → Sodium [cytosol] + Iodide [cytosol]. HMR 6989, encoded by SLC5A5.
- Folate [extracellular space] → Folate [cytosol]. Folate Transport by Folate Receptors, encoded by FOLR1 or FOLR2 or FOLR3. PMID 14739191, 14977409, 14998787, 16109384, 16171773, 16750224.
- 6-Beta-Hydroxy Testosterone [cytosol] ⇌ 6-Beta-Hydroxy Testosterone [extracellular space]. Hydroxylated Testosterone Transport, no gene assigned. unknown mechanism, inactivated testosterone needs to be exported NJ
- L-Arabinitol [cytosol] → L-Arabinitol [extracellular space]. L-Arabinitol Transport via Passive Diffusion, no gene assigned. PMID 15234337.
- Acetyl Coenzyme A [cytosol] ⇌ Acetyl Coenzyme A [Golgi apparatus]. Acetyl Coenzyme A Transport, encoded by SLC33A1. PMID 12739170. transport between cytosol and Golgi/ER presumed presumed facilitated transport, but unknown co-substrates, see PMID: 12739170, Hirabayashi et al NJ
- H+ [extracellular space] + Acetone [extracellular space] ⇌ H+ [cytosol] + Acetone [cytosol]. Acetone Transport via Proton Symport, encoded by SLC16A1 or SLC16A3 or SLC16A7. PMID 10510291, 11101640, 12739169, 7835905, 8476015, 9425115, 9508842, 9649795, 9786900, 9824713.
- Type Iiia Glycolipid [extracellular space] ⇌ Type Iiia Glycolipid [cytosol]. Blood Group Intracellular Transport, no gene assigned. unknown mechanism, however these blood groups need to make it to the extracellular surface of cells NJ
- Type Iiiab [extracellular space] ⇌ Type Iiiab [cytosol]. Blood Group Intracellular Transport, no gene assigned. unknown mechanism, however these blood groups need to make it to the extracellular surface of cells NJ
- Sialyl-(1,3)-Sialyl-(2,6)-Galactosylgloboside [cytosol] ⇌ Sialyl-(1,3)-Sialyl-(2,6)-Galactosylgloboside [extracellular space]. Acn13Acngalgbside Hs Transport, no gene assigned. PMID 8206147. unknown mechanism for transport - intracellular transport occurs, most details are unknown - see for example Varki glycobiology text or numerous reviews (PMID: 8206147) - extracellular transport is also made available since metabolites can get to outer plasma membrane NJ
- Salyl-(2,3)-Sialyl-(2,6)-Galactosylgloboside [cytosol] ⇌ Salyl-(2,3)-Sialyl-(2,6)-Galactosylgloboside [extracellular space]. Acn23Acngalgbside Transport, no gene assigned. PMID 8206147. unknown mechanism for transport - intracellular transport occurs, most details are unknown - see for example Varki glycobiology text or numerous reviews (PMID: 8206147) - extracellular transport is also made available since metabolites can get to outer plasma membrane NJ
- 3',8'-LD1 [extracellular space] ⇌ 3',8'-LD1 [cytosol]. Blood Group Intracellular Transport, no gene assigned. unknown mechanism, however these blood groups need to make it to the extracellular surface of cells NJ
- Disialyl-Galactosylgloboside [cytosol] ⇌ Disialyl-Galactosylgloboside [extracellular space]. Acnacngalgbside Hs Transport, no gene assigned. PMID 8206147. unknown mechanism for transport - intracellular transport occurs, most details are unknown - see for example Varki glycobiology text or numerous reviews (PMID: 8206147) - extracellular transport is also made available since metabolites can get to outer plasma membrane NJ
- Vi3Neuac-Nlc6Cer [extracellular space] ⇌ Vi3Neuac-Nlc6Cer [cytosol]. Blood Group Intracellular Transport, no gene assigned. unknown mechanism, however these blood groups need to make it to the extracellular surface of cells NJ
- Adenine [extracellular space] ⇌ Adenine [cytosol]. Adenine Reversible Transport, Cytosol, encoded by SLC29A2. PMID 12006583, 12838422.
- Adenosine [extracellular space] ⇌ Adenosine [cytosol]. Adenosine Faciliated Transport in Cytosol, encoded by SLC29A2 or SLC29A1. PMID 10722669, 12838422.
- H+ [extracellular space] + Adenosine [extracellular space] ⇌ H+ [cytosol] + Adenosine [cytosol]. Adenosine Transport Cnt3, encoded by SLC28A3 or SLC29A4.
- Sodium [extracellular space] + Adenosine [extracellular space] → Sodium [cytosol] + Adenosine [cytosol]. Adenosine Transport (Na/Adn Symport), encoded by SLC28A1 or SLC28A1 or SLC28A3 or SLC28A2. PMID 12856181.
- Adenosine-5'-Diphosphate-Ribose [extracellular space] → Adenosine-5'-Diphosphate-Ribose [cytosol]. ADPribose Transport, encoded by CD38. PMID 8394137.
- Aflatoxin B1 [extracellular space] ⇌ Aflatoxin B1 [cytosol]. Transport of Xenobiotic, no gene assigned. unknown mechanism, related cyp P450 metabolism reactions NJ
- H2O [cytosol] + ATP [cytosol] + 3Alpha-Hydroxy-5Beta-Androstan-17-One 3-Glucosiduronic Acid [cytosol] → H+ [cytosol] + ADP [cytosol] + Orthophosphate [cytosol] + 3Alpha-Hydroxy-5Beta-Androstan-17-One 3-Glucosiduronic Acid [extracellular space]. Glucuronidated Compound Transport (EC 2.6.1.44), encoded by ABCC1. for MDR transport NJ
- Aldosterone [cytosol] ⇌ Aldosterone [extracellular space]. Aldosterone Transport, no gene assigned. specific mechanism not known NJ
- H2O [cytosol] + ATP [cytosol] + Androsterone 3-Glucosiduronic Acid [cytosol] → H+ [cytosol] + ADP [cytosol] + Orthophosphate [cytosol] + Androsterone 3-Glucosiduronic Acid [extracellular space]. Glucuronidated Compound Transport (EC 3.2.1.1), encoded by ABCC1. for MDR transport mechanism NJ
- Androsterone [extracellular space] ⇌ Androsterone [cytosol]. Androsterone Transport, no gene assigned. PMID 12770731. specific mechanism not known, proton dependence for trans-mit transport has been suggested, however directionality and stoichiometry has not yet been elucidated. see PMID: 12770731 and others NJ
- Antipyrine [extracellular space] ⇌ Antipyrine [cytosol]. Transport of Antipyrine, no gene assigned. unknown mechanism, related cyp P450 metabolism reactions NJ
- Alpha-Pinene Oxide [extracellular space] ⇌ Alpha-Pinene Oxide [cytosol]. Transport of Alpha-Pinene Oxide, no gene assigned. unknown mechanism, xenobiotic transport (original and metabolized) NJ
- (+)-Alpha-Pinene [extracellular space] ⇌ (+)-Alpha-Pinene [cytosol]. Transport of (+)-Alpha-Pinene, no gene assigned. unknown mechanism, xenobiotic transport (original and metabolized) NJ
- Aquacob(III)Alamin [extracellular space] → Aquacob(III)Alamin [cytosol]. Aquacob-(III)-Alamin Uptake, no gene assigned. PMID 14633777. IT Cobalamin is normally bound to a transcobalami (I-III). Uptake is normally via endocytoces (via lysosome). It is thought that the accobal is release from lysosome in unbounded form but references  are contradictory.
- L-Arabinose [extracellular space] ⇌ L-Arabinose [cytosol]. L-Arabinoase Extracellular Transport, no gene assigned. PMID 12359133, 15234337, 2167807.
- L-Ascorbate [extracellular space] ⇌ L-Ascorbate [cytosol]. L-Ascorbate Transport via Facilitated Diffusion, no gene assigned. PMID 15705056, 3715892.
- Sodium [extracellular space] + L-Ascorbate [extracellular space] ⇌ Sodium [cytosol] + L-Ascorbate [cytosol]. L-Ascorbate Transport via Proton Symport, encoded by SLC23A2 or SLC23A1 or SLC23A2 or SLC23A1. PMID 10471399, 10556483, 10556521, 10631088, 15705056.